Organism: Homo sapiens

Complexes listed under this subunit:
- [this subunit] x2 [PDB; PDB:2riw, PDB:2ceo, PDB:2xn5, PDB:2xn6, PDB:2xn7, PDB:2riv, PDB:2xn3, PDB:4yia]

Subunit: SERPINA7